Possible Homo sapiens genes, matched automatically to the figure's text: TNFRSF10B, BMPR1B, FGFR1, EGFR, PIK3CA, FADD, DVL3, PIK3R2, RFC3, GSK3A, AKT1, AKT2, AKT3, ATR, MDM2, GSK3B, CASP8, CHEK1, ATM, BIRC2, NANOG, CASP3, RHOC, GYS1, MTOR, BIRC3, PPP2R1B, CDKN1A, FOXO1, PARP3, SFN, TNKS, NFKBIB, EIF4E, RB1, PTEN, CTNNB1, PLK1
Possible Mus musculus genes, matched automatically to the figure's text: Tnfrsf10b, Bmpr1b, Fgfr1, Egfr, Pik3ca, Fadd, Dvl3, Pik3r2, Rfc3, Gsk3a, Akt1, Akt2, Akt3, Atr, Mdm2, Gsk3b, Casp8, Chek1, Atm, Birc2, Nanog, Casp3, Rhoc, Gys1, Mtor, Ppp2r1b, Mre11a, Cdkn1a, Foxo1, Parp3, Sfn, Tnks, Nfkbib, Eif4e, Rb1, Pten, Ctnnb1, Plk1

Caption: See for workflow of analysis and for detailed pathway analysis results.(A and B) The key affected pathways, components, and cellular functions in (A) HPV(−) and (B) HPV(+) cell lines are presented.The altered genes were analyzed for corresponding pathways by Ingenuity Pathway Analysis (IPA), and the workflow is summarized in . Additional information is summarized in . Color key, fold expression compared with diploid: red, increased; green, decreased. Function, activation (arrows), inhibition (block). Large circles indicate biological complex, and ellipses indicate transmembrane receptors.
Paper: Genomic and Transcriptomic Characterization Links Cell Lines with Aggressive Head and Neck Cancers. Hui Cheng, et al. Cell Rep. 2018 Oct 30;25(5):1332-1345.e5. PMC6280671, F4
Pathway figure: Integrated Analysis Reveals Genomic and Expression Alterations in Signaling Pathways in HNSCC Differing in HPV Status
